DUMP biosynthesis in Bacillus subtilis (strain 168)

Class: Pyrimidine metabolism

Sub-pathway: dUMP from dCTP (dUTP route)
Step 2 of 2: Deoxyuridine 5'-triphosphate nucleotidohydrolase YncF, gene yncF (BSU17660), UniProt O31801, EC 3.6.1.23
  dUTP + H2O = dUMP + diphosphate + H(+) [RHEA:10248]
  Cofactors: Mg(2+)
Step 2 of 2: SPbeta prophage-derived deoxyuridine 5'-triphosphate nucleotidohydrolase YosS, gene yosS (BSU20020), UniProt O34919, EC 3.6.1.23
  dUTP + H2O = dUMP + diphosphate + H(+) [RHEA:10248] PMID:15939294
  Cofactors: Mg(2+)
